Data on one enzyme class from the literature (BRENDA)
Reaction: [5-(aminomethyl)furan-3-yl]methyl diphosphate + gamma-L-glutamyltyramine = (4-(4-[2-(gamma-L-glutamylamino)ethyl]phenoxymethyl)furan-2-yl)methanamine + diphosphate

Substrates and products:
- no substrate: tyramine; Methanocaldococcus jannaschii, Methanocaldococcus jannaschii DSM 2661 [Wang 2015]
- [5-(aminomethyl)furan-3-yl]methyl phosphate + gamma-L-glutamyltyramine -> (4-[4-[2-(gamma-L-glutamylamino)ethyl]phenoxymethyl]furan-2-yl)methanamine + diphosphate; Methanocaldococcus jannaschii, Methanocaldococcus jannaschii DSM 2661 [Wang 2015]

Function:
- physiological function (enzyme catalyzes the last step in the biosynthesis of methanofuran core structure , i.e. the condensation of 5-(aminomethyl)-3-furanmethanol-diphosphate with gamma-glutamyltyramine, respectively, to form 4-[N-(gamma-L-glutamyl)-p-(beta-aminoethyl)phenoxymethyl]-(aminomethyl)furan. Condensation of the tyramine moiety with 5-(aminomethyl)-3-furanmethanol-diphosphate occurs after formation of gamma-glutamyltyramine); Methanocaldococcus jannaschii [Wang 2015]

Subunits:
- x * 37000, SDS-PAGE; Methanocaldococcus jannaschii [Wang 2015]

Molecular weight:
- 37000 Da (x * 37000, SDS-PAGE); Methanocaldococcus jannaschii [Wang 2015]

Cloning:
- expression in Escherichia coli; Methanocaldococcus jannaschii [Wang 2015]

Enzyme: EC 2.5.1.131: (4-{4-[2-(gamma-L-glutamylamino)ethyl]phenoxymethyl}furan-2-yl)methanamine synthase.
Class: Transferases > Transferring alkyl or aryl groups, other than methyl groups > Transferring alkyl or aryl groups, other than methyl groups (only sub-subclass identified to date)
Synonyms: MfnF, MJ0840
BRENDA pathways: methanofuran biosynthesis
MetaCyc pathways: methanofuran biosynthesis
Protein:
- mfnF (Q58250); Methanocaldococcus jannaschii, Methanocaldococcus jannaschii DSM 2661 [Wang 2015]
Names used:
- MJ0840; Methanocaldococcus jannaschii [Wang 2015]

References:
[Wang 2015] Wang, Y; Xu, H; Jones, MK; White, R.H. Identification of the final two genes functioning in methanofuran biosynthesis in Methanocaldococcus jannaschii (2015), J. Bacteriol., 197, 2850-2858.